Type: synthetic organic

Targets:
Farnesoid X receptor [NR1H4] (agonist; pEC50 5.7; human; PMID 25247751)
GPBA receptor [GPBAR1] (agonist; pEC50 6.4; human; PMID 25247751)
MRGPRX4 [MRGPRX4] (agonist; pEC50 5.2; human)

Ligand: BAR502